Apoptotic and Non-Apoptotic Modalities of Thymoquinone-Induced Lymphoma Cell Death: Highlight of the Role of Cytosolic Calcium and Necroptosis
Apoptotic and Non-Apoptotic Modalities of Thymoquinone-Induced Lymphoma Cell Death: Highlight of the Role of Cytosolic Calcium and Necroptosis. Mimoune Berehab, et al. Cancers (Basel). 2021 Jul;13(14):3579. PMC8304872, F7

Graphical summary of involved mechanisms in TQ-induced cell death. TQ promotes both apoptotic and non-apoptotic cell death modalities: an early and critical role of necroptosis and cytosolic calcium. Non-apoptotic cell death involving necroptosis signaling is the most critical cell killing mechanism underlying TQ-cytotoxicity. Necroptotic features appear early after TQ treatment as evidenced by an early increase in cytosolic calcium and latterly by extracellular release of HMGB1. Both BAPTA-AM, a cytosolic calcium chelator, and nec-1, a RIPK1 inhibitor, reversed TQ-induced non-apoptotic cell death. Cytosolic calcium increase during TQ treatment involves activation of SOCE after ER-calcium depletion, which also leads to ER stress as manifested by increase of GRP78, HSPA1A, and sXBP1; BTP-10 and ML-9, inhibitors of STIM1 and ORAI, respectively, blocked SOCE. Promotion of SOCE occurs more likely downstream to necroptosis initiation and is potentially mediated by TRMP7; nec-1 reduced TQ-induced SOCE. Apoptotic effect of TQ occurs through the intrinsic pathway as highlighted by cytochrome c release from the mitochondria and caspase-9/3 activations leading to PARP cleavage and potentially to DNA damage after DNA fragmentation by ICAD activated in turn by active caspase-3. The pan-caspase inhibitor z-VAD-fmk blocked caspase activity, but failed to reverse the cell death in most cells except the less sensitive cells. DNA damage and ER stress and their upstream inducers cooperate to TQ-induced cell cycle arrest.

Automatic matches of the figure's words to Homo sapiens gene names (unchecked): ORAI1, STIM1, XBP1, HMGB1, RIPK1, RIPK3, FADD, CASP8, H2AX, CAD, CASP9, CASP3
